Regulator: porfimer
Type: chemical
Organism: Homo sapiens
Identifier: CHEBI:60652

Targets:
porfimer (chemical) up-regulates the activity of LDLR by chemical activation. PMID 1450993
porfimer (chemical) down-regulates the activity of FCGR1A by chemical inhibition. PMID 2544592